Transport, Inner Membrane in Escherichia coli str. K-12 substr. MG1655 (part 1 of 2)
Subsystem of iAF1260, a genome-scale metabolic model of Escherichia coli str. K-12 substr. MG1655. It holds 307 reactions and 232 genes.

- 2-tetradecanoyl-sn-glycerol 3-phosphate [periplasm] -> 2-tetradecanoyl-sn-glycerol 3-phosphate [cytosol]. 2-Acyl-sn-glycero-3-phosphatidate (n-C14:0) transporter via facilitated diffusion (periplasm), encoded by lplT.
- 2-tetradec-7-enoyl-sn-glycerol 3-phosphate [periplasm] -> 2-tetradec-7-enoyl-sn-glycerol 3-phosphate [cytosol]. 2-Acyl-sn-glycero-3-phosphatidate (n-C14:1) transporter via facilitated diffusion (periplasm), encoded by lplT.
- 2-hexadecanoyl-sn-glycerol 3-phosphate [periplasm] -> 2-hexadecanoyl-sn-glycerol 3-phosphate [cytosol]. 2-Acyl-sn-glycero-3-phosphatidate (n-C16:0) transporter via facilitated diffusion (periplasm), encoded by lplT.
- 2-hexadec-9-enoyl-sn-glycerol 3-phosphate [periplasm] -> 2-hexadec-9-enoyl-sn-glycerol 3-phosphate [cytosol]. 2-Acyl-sn-glycero-3-phosphatidate (n-C16:1) transporter via facilitated diffusion (periplasm), encoded by lplT.
- 2-octadecanoyl-sn-glycerol 3-phosphate [periplasm] -> 2-octadecanoyl-sn-glycerol 3-phosphate [cytosol]. 2-Acyl-sn-glycero-3-phosphatidate (n-C18:0) transporter via facilitated diffusion (periplasm), encoded by lplT.
- 2-octadec-11-enoyl-sn-glycerol 3-phosphate [periplasm] -> 2-octadec-11-enoyl-sn-glycerol 3-phosphate [cytosol]. 2-Acyl-sn-glycero-3-phosphatidate (n-C18:1) transporter via facilitated diffusion (periplasm), encoded by lplT.
- 2-Acyl-sn-glycero-3-phosphoethanolamine (n-C12:0) [periplasm] -> 2-Acyl-sn-glycero-3-phosphoethanolamine (n-C12:0) [cytosol]. 2-Acyl-sn-glycero-3-phosphoethanolamine (n-C12:0) transporter via facilitated diffusion (periplasm), encoded by lplT.
- 1,2-Diacyl-sn-glycerol (didodecanoyl, n-C12:0) [periplasm] -> 1,2-Diacyl-sn-glycerol (didodecanoyl, n-C12:0) [cytosol]. 1,2 diacylglycerol transport via flipping (periplasm to cytoplasm, n-C12:0), no gene assigned.
- 1,2-Diacyl-sn-glycerol (ditetradecanoyl, n-C14:0) [periplasm] -> 1,2-Diacyl-sn-glycerol (ditetradecanoyl, n-C14:0) [cytosol]. 1,2 diacylglycerol transport via flipping (periplasm to cytoplasm, n-C14:0), no gene assigned.
- 1,2-Diacyl-sn-glycerol (ditetradec-7-enoyl, n-C14:1) [periplasm] -> 1,2-Diacyl-sn-glycerol (ditetradec-7-enoyl, n-C14:1) [cytosol]. 1,2 diacylglycerol transport via flipping (periplasm to cytoplasm, n-C14:1), no gene assigned.
- 2-Acyl-sn-glycero-3-phosphoethanolamine (n-C14:0) [periplasm] -> 2-Acyl-sn-glycero-3-phosphoethanolamine (n-C14:0) [cytosol]. 2-Acyl-sn-glycero-3-phosphoethanolamine (n-C14:0) transporter via facilitated diffusion (periplasm), encoded by lplT.
- 1,2-Diacyl-sn-glycerol (dihexadecanoyl, n-C16:0) [periplasm] -> 1,2-Diacyl-sn-glycerol (dihexadecanoyl, n-C16:0) [cytosol]. 1,2 diacylglycerol transport via flipping (periplasm to cytoplasm, n-C16:0), no gene assigned.
- 1,2-Diacyl-sn-glycerol (dihexadec-9-enoyl, n-C16:1) [periplasm] -> 1,2-Diacyl-sn-glycerol (dihexadec-9-enoyl, n-C16:1) [cytosol]. 1,2 diacylglycerol transport via flipping (periplasm to cytoplasm, n-C16:1), no gene assigned.
- 1,2-Diacyl-sn-glycerol (dioctadecanoyl, n-C18:0) [periplasm] -> 1,2-Diacyl-sn-glycerol (dioctadecanoyl, n-C18:0) [cytosol]. 1,2 diacylglycerol transport via flipping (periplasm to cytoplasm, n-C18:0), no gene assigned.
- 1,2-Diacyl-sn-glycerol (dioctadec-11-enoyl, n-C18:1) [periplasm] -> 1,2-Diacyl-sn-glycerol (dioctadec-11-enoyl, n-C18:1) [cytosol]. 1,2 diacylglycerol transport via flipping (periplasm to cytoplasm, n-C18:1), no gene assigned.
- (R)-Propane-1,2-diol [periplasm] <-> (R)-Propane-1,2-diol [cytosol]. (R)-Propane-1,2-diol facilitated transport (periplasm), no gene assigned.
- (S)-Propane-1,2-diol [periplasm] <-> (S)-Propane-1,2-diol [cytosol]. (S)-Propane-1,2-diol facilitated transport (periplasm), no gene assigned.
- 1,4-alpha-D-glucan [periplasm] + ATP [cytosol] + H2O [cytosol] -> 1,4-alpha-D-glucan [cytosol] + ADP [cytosol] + H+ [cytosol] + Phosphate [cytosol]. 1,4-alpha-D-glucan transport via ABC system (periplasm), encoded by malE and malG and malK and malF.
- 2,3-diaminopropionate [periplasm] + H+ [periplasm] -> 2,3-diaminopropionate [cytosol] + H+ [cytosol]. 2,3-diaminopropionate transport in via proton symport, no gene assigned.
- 5-Dehydro-D-gluconate [periplasm] + H+ [periplasm] <-> 5-Dehydro-D-gluconate [cytosol] + H+ [cytosol]. 5-Dehydro-D-gluconate transport via proton symport, reversible (periplasm), encoded by idnT.
- 2-dodecanoyl-sn-glycerol 3-phosphate [periplasm] -> 2-dodecanoyl-sn-glycerol 3-phosphate [cytosol]. 2-Acyl-sn-glycero-3-phosphatidate (n-C12:0) transporter via facilitated diffusion (periplasm), encoded by lplT.
- 2-Acyl-sn-glycero-3-phosphoethanolamine (n-C14:1) [periplasm] -> 2-Acyl-sn-glycero-3-phosphoethanolamine (n-C14:1) [cytosol]. 2-Acyl-sn-glycero-3-phosphoethanolamine (n-C14:1) transporter via facilitated diffusion (periplasm), encoded by lplT.
- 2-Acyl-sn-glycero-3-phosphoethanolamine (n-C16:0) [periplasm] -> 2-Acyl-sn-glycero-3-phosphoethanolamine (n-C16:0) [cytosol]. 2-Acyl-sn-glycero-3-phosphoethanolamine (n-C16:0) transporter via facilitated diffusion (periplasm), encoded by lplT.
- N-Acetyl-D-glucosamine [periplasm] + Phosphoenolpyruvate [cytosol] -> N-Acetyl-D-glucosamine 6-phosphate [cytosol] + Pyruvate [cytosol]. N-Acetyl-D-glucosamine transport via PEP:Pyr PTS  (periplasm), encoded by (ptsH and nagE and ptsI) or (ptsI and ptsH and crr and ptsG).
- H+ [periplasm] + Pyruvate [periplasm] <-> H+ [cytosol] + Pyruvate [cytosol]. Pyruvate reversible transport via proton symport (periplasm), no gene assigned.
- 2-Acyl-sn-glycero-3-phosphoethanolamine (n-C16:1) [periplasm] -> 2-Acyl-sn-glycero-3-phosphoethanolamine (n-C16:1) [cytosol]. 2-Acyl-sn-glycero-3-phosphoethanolamine (n-C16:1) transporter via facilitated diffusion (periplasm), encoded by lplT.
- N-Acetyl-D-mannosamine [periplasm] + Phosphoenolpyruvate [cytosol] -> N-Acetyl-D-mannosamine 6-phosphate [cytosol] + Pyruvate [cytosol]. N-acetyl-D-mannosamine transport via PTS  (periplasm), encoded by ptsI and ptsH and manZ and manY and manX.
- 2-Acyl-sn-glycero-3-phosphoethanolamine (n-C18:0) [periplasm] -> 2-Acyl-sn-glycero-3-phosphoethanolamine (n-C18:0) [cytosol]. 2-Acyl-sn-glycero-3-phosphoethanolamine (n-C18:0) transporter via facilitated diffusion (periplasm), encoded by lplT.
- Acetoacetate [periplasm] + H+ [periplasm] <-> Acetoacetate [cytosol] + H+ [cytosol]. Acetoacetate transport via proton symport  (periplasm), encoded by atoE.
- N-Acetylmuramate [periplasm] + Phosphoenolpyruvate [cytosol] -> N-acetylmuramate 6-phosphate [cytosol] + Pyruvate [cytosol]. N-acetylmuramate transport via PEP:Pyr PTS (periplasm), encoded by murP and ptsI and ptsH and crr.
- N-Acetylneuraminate [periplasm] + H+ [periplasm] -> N-Acetylneuraminate [cytosol] + H+ [cytosol]. N-acetylneuraminate proton symport (periplasm), encoded by nanT.
- 2-Acyl-sn-glycero-3-phosphoethanolamine (n-C18:1) [periplasm] -> 2-Acyl-sn-glycero-3-phosphoethanolamine (n-C18:1) [cytosol]. 2-Acyl-sn-glycero-3-phosphoethanolamine (n-C18:1) transporter via facilitated diffusion (periplasm), encoded by lplT.
- Acetaldehyde [periplasm] <-> Acetaldehyde [cytosol]. Acetaldehyde reversible transport (periplasm), spontaneous (no gene).
- 2-Acyl-sn-glycero-3-phosphoglycerol (n-C12:0) [periplasm] -> 2-Acyl-sn-glycero-3-phosphoglycerol (n-C12:0) [cytosol]. 2-Acyl-sn-glycero-3-phosphoglycerol (n-C12:0) transporter via facilitated diffusion (periplasm), encoded by lplT.
- O-Acetyl-L-serine [cytosol] -> O-Acetyl-L-serine [periplasm]. O-Acetyl-L-serine export via facilitated transport, encoded by eamB or eamA.
- 2-Acyl-sn-glycero-3-phosphoglycerol (n-C14:0) [periplasm] -> 2-Acyl-sn-glycero-3-phosphoglycerol (n-C14:0) [cytosol]. 2-Acyl-sn-glycero-3-phosphoglycerol (n-C14:0) transporter via facilitated diffusion (periplasm), encoded by lplT.
- Acetate [periplasm] + H+ [periplasm] <-> Acetate [cytosol] + H+ [cytosol]. Acetate reversible transport via proton symport (periplasm), no gene assigned.
- Acetate [periplasm] + Sodium [periplasm] -> Acetate [cytosol] + Sodium [cytosol]. Na+/Acetate symport (periplasm), encoded by actP.
- 2-Acyl-sn-glycero-3-phosphoglycerol (n-C14:1) [periplasm] -> 2-Acyl-sn-glycero-3-phosphoglycerol (n-C14:1) [cytosol]. 2-Acyl-sn-glycero-3-phosphoglycerol (n-C14:1) transporter via facilitated diffusion (periplasm), encoded by lplT.
- Adenine [periplasm] + H+ [periplasm] <-> Adenine [cytosol] + H+ [cytosol]. Adenine transport via proton symport (reversible) (periplasm), encoded by xanP.
- 2-Acyl-sn-glycero-3-phosphoglycerol (n-C16:0) [periplasm] -> 2-Acyl-sn-glycero-3-phosphoglycerol (n-C16:0) [cytosol]. 2-Acyl-sn-glycero-3-phosphoglycerol (n-C16:0) transporter via facilitated diffusion (periplasm), encoded by lplT.
- 2-Oxoglutarate [periplasm] + H+ [periplasm] <-> 2-Oxoglutarate [cytosol] + H+ [cytosol]. 2-oxoglutarate reversible transport via symport (periplasm), encoded by kgtP.
- Adenosine [periplasm] + H+ [periplasm] -> Adenosine [cytosol] + H+ [cytosol]. Adenosine transport in via proton symport (periplasm), encoded by nupC or nupG.
- Adenosine [periplasm] + H+ [periplasm] <-> Adenosine [cytosol] + H+ [cytosol]. Adenosine transport in via proton symport (periplasm), encoded by xapB.
- 2-Acyl-sn-glycero-3-phosphoglycerol (n-C16:1) [periplasm] -> 2-Acyl-sn-glycero-3-phosphoglycerol (n-C16:1) [cytosol]. 2-Acyl-sn-glycero-3-phosphoglycerol (n-C16:1) transporter via facilitated diffusion (periplasm), encoded by lplT.
- D-Alanyl-D-alanine [periplasm] + ATP [cytosol] + H2O [cytosol] -> ADP [cytosol] + D-Alanyl-D-alanine [cytosol] + H+ [cytosol] + Phosphate [cytosol]. D-alanyl-D-alanine (DalaDala) transport via ABC system (periplasm), encoded by (dppB and dppF and dppA and dppC and dppD) or (ddpB and ddpD and ddpF and ddpC and ddpA).
- Adenosylcobalamin [periplasm] + ATP [cytosol] + H2O [cytosol] -> Adenosylcobalamin [cytosol] + ADP [cytosol] + H+ [cytosol] + Phosphate [cytosol]. Adenosylcobalamin transport via ABC system (periplasm), encoded by btuC and btuF and btuD.
- 2-Acyl-sn-glycero-3-phosphoglycerol (n-C18:0) [periplasm] -> 2-Acyl-sn-glycero-3-phosphoglycerol (n-C18:0) [cytosol]. 2-Acyl-sn-glycero-3-phosphoglycerol (n-C18:0) transporter via facilitated diffusion (periplasm), encoded by lplT.
- L-Alanine [periplasm] + ATP [cytosol] + H2O [cytosol] -> ADP [cytosol] + L-Alanine [cytosol] + H+ [cytosol] + Phosphate [cytosol]. L-alanine transport via ABC system (periplasm), encoded by livF and livM and livH and livJ and livG.
- L-Alanine [periplasm] + H+ [periplasm] -> L-Alanine [cytosol] + H+ [cytosol]. L-alanine transport in via proton symport (periplasm), encoded by cycA.
- L-Alanine [periplasm] + Sodium [periplasm] -> L-Alanine [cytosol] + Sodium [cytosol]. L-alanine transport in via sodium symport (periplasm), encoded by yaaJ.
- 2-Acyl-sn-glycero-3-phosphoglycerol (n-C18:1) [periplasm] -> 2-Acyl-sn-glycero-3-phosphoglycerol (n-C18:1) [cytosol]. 2-Acyl-sn-glycero-3-phosphoglycerol (n-C18:1) transporter via facilitated diffusion (periplasm), encoded by lplT.
- Allantoin [periplasm] + H+ [periplasm] <-> Allantoin [cytosol] + H+ [cytosol]. Allantoin transport in via proton symport (periplasm), encoded by allW.
- D-Allose [periplasm] + ATP [cytosol] + H2O [cytosol] -> ADP [cytosol] + D-Allose [cytosol] + H+ [cytosol] + Phosphate [cytosol]. D-allose transport via ABC system (periplasm), encoded by alsB and alsA and alsC.
- Arsenite [cytosol] + ATP [cytosol] + H2O [cytosol] -> ADP [cytosol] + Arsenite [periplasm] + H+ [cytosol] + Phosphate [cytosol]. Arsenite efflux via ATP hydrolysis (periplasm) (EC 3.6.3.16), encoded by arsB.
- Aerobactin [periplasm] + ATP [cytosol] + H2O [cytosol] -> ADP [cytosol] + Aerobactin [cytosol] + H+ [cytosol] + Phosphate [cytosol]. Aerobactin transport via ABC system (periplasm), encoded by fhuD and fhuB and fhuC.
- L-Aspartate [periplasm] + ATP [cytosol] + H2O [cytosol] -> ADP [cytosol] + L-Aspartate [cytosol] + H+ [cytosol] + Phosphate [cytosol]. L-aspartate transport via ABC system (periplasm) (EC 3.6.3.21), encoded by gltL and gltK and gltI and gltJ.
- L-Aspartate [periplasm] + 2 H+ [periplasm] -> L-Aspartate [cytosol] + 2 H+ [cytosol]. Aspartate transport via proton symport (2 H) (periplasm), encoded by dctA.
- L-Aspartate [periplasm] + 3 H+ [periplasm] -> L-Aspartate [cytosol] + 3 H+ [cytosol]. L-asparate transport via proton symport (3 H) (periplasm), encoded by dcuB or dcuA.
- L-Aspartate [periplasm] + H+ [periplasm] -> L-Aspartate [cytosol] + H+ [cytosol]. L-aspartate transport in via proton symport (periplasm), encoded by gltP.
- Beta-Alanine [periplasm] + H+ [periplasm] -> Beta-Alanine [cytosol] + H+ [cytosol]. Beta-alanine transport in via proton symport (periplasm), encoded by cycA.
- L-Ascorbate [periplasm] + Phosphoenolpyruvate [cytosol] -> L-ascorbate-6-phosphate [cytosol] + Pyruvate [cytosol]. L-ascorbate transport via PEP:Pyr PTS (periplasm), encoded by ulaC and ptsI and ulaA and ptsH and ulaB.
- ATP [cytosol] + Butanesulfonate [periplasm] + H2O [cytosol] -> ADP [cytosol] + Butanesulfonate [cytosol] + H+ [cytosol] + Phosphate [cytosol]. Butanesulfonate transport via ABC system (periplasm), encoded by (tauA and tauC and tauB) or (ssuB and ssuC and ssuA).
- Butyrate (n-C4:0) [periplasm] + H+ [periplasm] <-> Butyrate (n-C4:0) [cytosol] + H+ [cytosol]. Butyrate transport via proton symport, reversible (periplasm), encoded by atoE.
- L-Asparagine [periplasm] + ATP [cytosol] + H2O [cytosol] -> ADP [cytosol] + L-Asparagine [cytosol] + H+ [cytosol] + Phosphate [cytosol]. L-asparagine transport via ABC system (periplasm), no gene assigned.
- L-Asparagine [periplasm] + H+ [periplasm] <-> L-Asparagine [cytosol] + H+ [cytosol]. L-asparagine reversible transport via proton symport (periplasm), encoded by ansP.
- ATP [cytosol] + Cys Gly [periplasm] + H2O [cytosol] -> ADP [cytosol] + Cys Gly [cytosol] + H+ [cytosol] + Phosphate [cytosol]. L-Cysteinylglycine (Cys-Gly) transport via ABC system (periplasm), encoded by dppB and dppF and dppA and dppC and dppD.
- ATP [cytosol] + Cobinamide [periplasm] + H2O [cytosol] -> ADP [cytosol] + Cobinamide [cytosol] + H+ [cytosol] + Phosphate [cytosol]. Cobinamide transport via ABC system (uptake, periplasm) (EC 3.6.3.33), encoded by btuD and btuF and btuC.
- ATP [cytosol] + Cob(I)alamin [periplasm] + H2O [cytosol] -> ADP [cytosol] + Cob(I)alamin [cytosol] + H+ [cytosol] + Phosphate [cytosol]. Cob(1)alamin transport via ABC system (periplasm) (EC 3.6.3.33), encoded by btuC and btuD and btuF.
- ATP [cytosol] + Choline [periplasm] + H2O [cytosol] -> ADP [cytosol] + Choline [cytosol] + H+ [cytosol] + Phosphate [cytosol]. Choline transport via ABC system (periplasm), encoded by yehW and osmF and yehX and yehY.
- Choline [periplasm] + H+ [periplasm] -> Choline [cytosol] + H+ [cytosol]. Choline transport via proton symport (periplasm), encoded by betT or yeaV.
- ATP [cytosol] + L-Carnitine [periplasm] + H2O [cytosol] -> ADP [cytosol] + L-Carnitine [cytosol] + H+ [cytosol] + Phosphate [cytosol]. L-carnitine transport via ABC system (periplasm), encoded by proV and proX and proW.
- L-Carnitine [periplasm] + H+ [periplasm] <-> L-Carnitine [cytosol] + H+ [cytosol]. L-carnitine outward transport (H+ antiport), encoded by proP.
- L-Carnitine [periplasm] + Gamma-butyrobetaine [cytosol] -> L-Carnitine [cytosol] + Gamma-butyrobetaine [periplasm]. Carnitine/butyrobetaine antiporter (periplasm), encoded by caiT.
- Cytosine [periplasm] + H+ [periplasm] -> Cytosine [cytosol] + H+ [cytosol]. Cytosine transport in via proton symport (periplasm), encoded by codB.
- ATP [cytosol] + Crotonobetaine [periplasm] + H2O [cytosol] -> ADP [cytosol] + Crotonobetaine [cytosol] + H+ [cytosol] + Phosphate [cytosol]. Crotonobetaine transport via ABC system (periplasm), encoded by proW and proV and proX.
- Crotonobetaine [periplasm] + H+ [periplasm] <-> Crotonobetaine [cytosol] + H+ [cytosol]. Cronobetaine outward transport (H+ antiport), encoded by proP.
- CO2 [periplasm] <-> CO2 [cytosol]. CO2 transporter via diffusion (periplasm), spontaneous (no gene).
- ATP [cytosol] + Coprogen [periplasm] + H2O [cytosol] -> ADP [cytosol] + Coprogen [cytosol] + H+ [cytosol] + Phosphate [cytosol]. Coprogen transport via ABC system (periplasm), encoded by fhuB and fhuC and fhuD.
- Cyanate [periplasm] + H+ [periplasm] -> Cyanate [cytosol] + H+ [cytosol]. Cyanate transport via proton symport (periplasm), encoded by cynX.
- ATP [cytosol] + D-Cysteine [periplasm] + H2O [cytosol] -> ADP [cytosol] + D-Cysteine [cytosol] + H+ [cytosol] + Phosphate [cytosol]. D-cysteine uptake via ABC system (periplasm), no gene assigned.
- D-Alanine [periplasm] + H+ [periplasm] -> D-Alanine [cytosol] + H+ [cytosol]. D-alanine transport in via proton symport (periplasm), encoded by cycA.
- Meso-2,6-Diaminoheptanedioate [periplasm] + ATP [cytosol] + H2O [cytosol] -> Meso-2,6-Diaminoheptanedioate [cytosol] + ADP [cytosol] + H+ [cytosol] + Phosphate [cytosol]. M-diaminopimelic acid ABC transport (periplasm), no gene assigned.
- Cytidine [periplasm] + H+ [periplasm] -> Cytidine [cytosol] + H+ [cytosol]. Cytidine transport in via proton symport (periplasm), encoded by nupG or nupC.
- Cytidine [periplasm] + H+ [periplasm] <-> Cytidine [cytosol] + H+ [cytosol]. Cytidine transport in via proton symport (periplasm), encoded by xapB.
- Deoxyadenosine [periplasm] + H+ [periplasm] -> Deoxyadenosine [cytosol] + H+ [cytosol]. Deoxyadenosine transport in via proton symport (periplasm), encoded by nupC or nupG.
- Deoxycytidine [periplasm] + H+ [periplasm] -> Deoxycytidine [cytosol] + H+ [cytosol]. Deoxycytidine transport in via proton symport (periplasm), encoded by nupG or nupC.
- 2-Dehydro-3-deoxy-D-gluconate [periplasm] + H+ [periplasm] <-> 2-Dehydro-3-deoxy-D-gluconate [cytosol] + H+ [cytosol]. 2-dehydro-3-deoxy-D-gluconate transport via proton symport, reversible (periplasm), encoded by kdgT.
- Deoxyguanosine [periplasm] + H+ [periplasm] -> Deoxyguanosine [cytosol] + H+ [cytosol]. Deoxyguanosine transport in via proton symport (periplasm), encoded by nupG.
- Dihydroxyacetone [periplasm] <-> Dihydroxyacetone [cytosol]. Dihydroxyacetone transport via facilitated diffusion (periplasm), no gene assigned.
- H+ [periplasm] + D-Serine [periplasm] -> H+ [cytosol] + D-Serine [cytosol]. D-serine transport in via proton symport (periplasm), encoded by cycA.
- Deoxyinosine [periplasm] + H+ [periplasm] -> Deoxyinosine [cytosol] + H+ [cytosol]. Deoxyinosine transport in via proton symport (periplasm), encoded by nupG.
- Deoxyuridine [periplasm] + H+ [periplasm] -> Deoxyuridine [cytosol] + H+ [cytosol]. Deoxyuridine transport in via proton symport (periplasm), encoded by nupG or nupC.
- H+ [periplasm] + D-Lactate [periplasm] <-> H+ [cytosol] + D-Lactate [cytosol]. D-lactate transport via proton symport (periplasm), encoded by lldP or glcA.
- Ethanolamine [periplasm] + H+ [periplasm] -> Ethanolamine [cytosol] + H+ [cytosol]. Ethanolamine transport in via proton symport, no gene assigned.
- ATP [cytosol] + Ethanesulfonate [periplasm] + H2O [cytosol] -> ADP [cytosol] + Ethanesulfonate [cytosol] + H+ [cytosol] + Phosphate [cytosol]. Ethanesulfonate transport via ABC system (periplasm), encoded by ssuA and ssuC and ssuB.
- Ethanol [periplasm] + H+ [periplasm] <-> Ethanol [cytosol] + H+ [cytosol]. Ethanol reversible transport via proton symport (periplasm), no gene assigned.
- D-Fructose 6-phosphate [periplasm] + 2 Phosphate [cytosol] -> D-Fructose 6-phosphate [cytosol] + 2 Phosphate [periplasm]. Fructose-6-phosphate transport via phosphate antiport (periplasm), encoded by uhpT.
- Formaldehyde [periplasm] <-> Formaldehyde [cytosol]. Formaldehyde transport via diffusion (periplasm), spontaneous (no gene).
- Fructoselysine [periplasm] + H+ [periplasm] -> Fructoselysine [cytosol] + H+ [cytosol]. Fructoselysine transport via proton symport (periplasm), encoded by frlA.
- D-Fructuronate [periplasm] + H+ [periplasm] <-> D-Fructuronate [cytosol] + H+ [cytosol]. D-fructuronate transport via proton symport, reversible (periplasm), encoded by gntP.
- Enterochelin [cytosol] + H+ [periplasm] -> Enterochelin [periplasm] + H+ [cytosol]. Enterochelin transport (secretion), encoded by entS.
- D-Fructose [periplasm] + Phosphoenolpyruvate [cytosol] -> D-Fructose 6-phosphate [cytosol] + Pyruvate [cytosol]. Fructose transport via PEP:Pyr PTS (f6p generating) (periplasm), encoded by manX and ptsI and ptsH and manY and manZ.
- D-Fructose [periplasm] + Phosphoenolpyruvate [cytosol] -> D-Fructose 1-phosphate [cytosol] + Pyruvate [cytosol]. D-fructose transport via PEP:Pyr PTS (periplasm), encoded by ptsI and ptsH and fruA and fruB.
- L-Fucose [periplasm] + H+ [periplasm] <-> L-Fucose [cytosol] + H+ [cytosol]. L-fucose transport via proton symport (periplasm), encoded by fucP.
- Fumarate [periplasm] + 2 H+ [periplasm] -> Fumarate [cytosol] + 2 H+ [cytosol]. Fumarate transport via proton symport (2 H) (periplasm), encoded by dctA.
- Fumarate [periplasm] + Succinate [cytosol] <-> Fumarate [cytosol] + Succinate [periplasm]. Succinate:fumarate antiporter (periplasm), encoded by dcuC or dcuA or dcuB.
- 2 H+ [periplasm] + Succinate [periplasm] -> 2 H+ [cytosol] + Succinate [cytosol]. Succinate transport via proton symport (2 H) (periplasm), encoded by dctA.
- Citrate [periplasm] + Succinate [cytosol] -> Citrate [cytosol] + Succinate [periplasm]. Citrate transport via succinate antiport (periplasm), encoded by citT.
- 3 H+ [periplasm] + Succinate [periplasm] -> 3 H+ [cytosol] + Succinate [cytosol]. Succintate transport via proton symport (3 H) (periplasm), encoded by dcuB or dcuA.
- H+ [periplasm] + Succinate [cytosol] -> H+ [cytosol] + Succinate [periplasm]. Succinate transport out via proton antiport (periplasm), no gene assigned.
- Succinate [cytosol] + L-tartrate [periplasm] <-> Succinate [periplasm] + L-tartrate [cytosol]. Tartrate/succinate antiporter (periplasm), encoded by ttdT.
- Fumarate [periplasm] + 3 H+ [periplasm] -> Fumarate [cytosol] + 3 H+ [cytosol]. Fumarate transport via proton symport (3 H) (periplasm), encoded by dcuB or dcuA or dcuC.
- ATP [cytosol] + Sn-Glycero-3-phosphocholine [periplasm] + H2O [cytosol] -> ADP [cytosol] + Sn-Glycero-3-phosphocholine [cytosol] + H+ [cytosol] + Phosphate [cytosol]. Sn-glycerol-3-phosphocholine transport via ABC system (periplasm), encoded by ugpB and ugpE and ugpC and ugpA.
- L-Galactonate [periplasm] + H+ [periplasm] -> L-Galactonate [cytosol] + H+ [cytosol]. L-galactonate transport via proton symport (periplasm), encoded by lgoT.
- D-Galactonate [periplasm] + H+ [periplasm] -> D-Galactonate [cytosol] + H+ [cytosol]. D-galactonate transport via proton symport (periplasm), encoded by dgoT.
- ATP [cytosol] + Sn-Glycero-3-phosphoethanolamine [periplasm] + H2O [cytosol] -> ADP [cytosol] + Sn-Glycero-3-phosphoethanolamine [cytosol] + H+ [cytosol] + Phosphate [cytosol]. Sn-glycerol-3-phosphoethanolamine transport via ABC system (periplasm), encoded by ugpC and ugpA and ugpE and ugpB.
- ATP [cytosol] + Glycerophosphoglycerol [periplasm] + H2O [cytosol] -> ADP [cytosol] + Glycerophosphoglycerol [cytosol] + H+ [cytosol] + Phosphate [cytosol]. Sn-glycerol-3-phosphoglycerol transport via ABC system (periplasm), encoded by ugpB and ugpC and ugpA and ugpE.
- D-Galactarate [periplasm] + H+ [periplasm] <-> D-Galactarate [cytosol] + H+ [cytosol]. D-galactarte transport via proton symport, reversible (periplasm), encoded by gudP or garP.
- ATP [cytosol] + Sn-Glycero-3-phospho-1-inositol [periplasm] + H2O [cytosol] -> ADP [cytosol] + Sn-Glycero-3-phospho-1-inositol [cytosol] + H+ [cytosol] + Phosphate [cytosol]. Sn-glycerol-3-phosphoethanolamine transport via ABC system (periplasm), encoded by ugpB and ugpE and ugpC and ugpA.
- Galactitol [periplasm] + Phosphoenolpyruvate [cytosol] -> Galactitol 1-phosphate [cytosol] + Pyruvate [cytosol]. Galactitol transport via PEP:Pyr PTS (periplasm), encoded by gatB and ptsH and ptsI and gatC and gatA.
- ATP [cytosol] + Glycerophosphoserine [periplasm] + H2O [cytosol] -> ADP [cytosol] + Glycerophosphoserine [cytosol] + H+ [cytosol] + Phosphate [cytosol]. Sn-glycerol-3-phosphoserine transport via ABC system (periplasm), encoded by ugpB and ugpA and ugpC and ugpE.
- D-Galacturonate [periplasm] + H+ [periplasm] <-> D-Galacturonate [cytosol] + H+ [cytosol]. D-galacturonate transport via proton symport, reversible (periplasm), encoded by exuT.
- ATP [cytosol] + D-Galactose [periplasm] + H2O [cytosol] -> ADP [cytosol] + D-Galactose [cytosol] + H+ [cytosol] + Phosphate [cytosol]. D-galactose transport via ABC system (periplasm) (EC 3.6.3.17), encoded by mglA and mglC and mglB.
- D-Galactose [periplasm] + H+ [periplasm] -> D-Galactose [cytosol] + H+ [cytosol]. D-galactose transport in via proton symport (periplasm), encoded by galP.
- D-Glucose 6-phosphate [periplasm] + 2 Phosphate [cytosol] -> D-Glucose 6-phosphate [cytosol] + 2 Phosphate [periplasm]. Glucose-6-phosphate transport via phosphate antiport (periplasm), encoded by uhpT.
- D-Glucosamine 6-phosphate [periplasm] + 2 Phosphate [cytosol] -> D-Glucosamine 6-phosphate [cytosol] + 2 Phosphate [periplasm]. D-Glucosamine 6-phosphate transport via phosphate antiport (periplasm), encoded by uhpT.
- D-Glucosamine [periplasm] + Phosphoenolpyruvate [cytosol] -> D-Glucosamine 6-phosphate [cytosol] + Pyruvate [cytosol]. D-glucosamine transport via PEP:Pyr PTS (periplasm), encoded by manZ and manY and ptsI and ptsH and manX.
- ATP [cytosol] + D-Glucose [periplasm] + H2O [cytosol] -> ADP [cytosol] + D-Glucose [cytosol] + H+ [cytosol] + Phosphate [cytosol]. D-glucose transport via ABC system (periplasm) (EC 3.6.3.17), encoded by mglB and mglA and mglC.
- D-Glucose [periplasm] + Phosphoenolpyruvate [cytosol] -> D-Glucose 6-phosphate [cytosol] + Pyruvate [cytosol]. D-glucose transport via PEP:Pyr PTS (periplasm), encoded by (manX and ptsI and ptsH and manZ and manY) or (crr and ptsI and ptsH and ptsG) or (ptsH and ptsI and crr and malX).
- D-Glucose [periplasm] + H+ [periplasm] -> D-Glucose [cytosol] + H+ [cytosol]. D-glucose transport in via proton symport (periplasm), encoded by galP.
- ATP [cytosol] + L-Glutamine [periplasm] + H2O [cytosol] -> ADP [cytosol] + L-Glutamine [cytosol] + H+ [cytosol] + Phosphate [cytosol]. L-glutamine transport via ABC system (periplasm) (EC 3.6.3.21), encoded by glnQ and glnH and glnP.
- D-Gluconate [periplasm] + H+ [periplasm] <-> D-Gluconate [cytosol] + H+ [cytosol]. D-gluconate transport via proton symport, reversible (periplasm), encoded by gntP or gntU or gntT or idnT.
- D-Glucarate [periplasm] + H+ [periplasm] <-> D-Glucarate [cytosol] + H+ [cytosol]. D-glucarate transport via proton symport, reversible (periplasm), encoded by gudP or garP.
- ATP [cytosol] + L-Glutamate [periplasm] + H2O [cytosol] -> ADP [cytosol] + L-Glutamate [cytosol] + H+ [cytosol] + Phosphate [cytosol]. L-glutamate transport via ABC system (periplasm) (EC 3.6.3.21), encoded by gltL and gltK and gltI and gltJ.
- 4-Aminobutanoate [cytosol] + L-Glutamate [periplasm] <-> 4-Aminobutanoate [periplasm] + L-Glutamate [cytosol]. 4-aminobutyrate/glutamate antiport (periplasm), encoded by gadC.
- 4-Aminobutanoate [periplasm] + H+ [periplasm] -> 4-Aminobutanoate [cytosol] + H+ [cytosol]. 4-aminobutyrate transport in via proton symport (periplasm), encoded by gabP.
- L-Glutamate [periplasm] + H+ [periplasm] <-> L-Glutamate [cytosol] + H+ [cytosol]. L-glutamate transport via proton symport, reversible (periplasm), encoded by gltP.
- L-Glutamate [periplasm] + Sodium [periplasm] -> L-Glutamate [cytosol] + Sodium [cytosol]. Na+/glutamate symport (periplasm), encoded by gltS.
- D-Glyceraldehyde [periplasm] <-> D-Glyceraldehyde [cytosol]. Glyceraldehyde facilitated diffusion (periplasm), encoded by glpF.
- D-Glucuronate [periplasm] + H+ [periplasm] <-> D-Glucuronate [cytosol] + H+ [cytosol]. D-glucuronate transport via proton symport, reversible (periplasm), encoded by exuT or kdgT.
- Glycine [periplasm] + H+ [periplasm] -> Glycine [cytosol] + H+ [cytosol]. Glycine transport in via proton symport (periplasm), encoded by cycA or yeaV.
- Glycine [periplasm] + Sodium [periplasm] -> Glycine [cytosol] + Sodium [cytosol]. Glycine transport in via sodium symport (periplasm), encoded by yaaJ.
- ATP [cytosol] + Glycine betaine [periplasm] + H2O [cytosol] -> ADP [cytosol] + Glycine betaine [cytosol] + H+ [cytosol] + Phosphate [cytosol]. Glycine betaine transport via ABC system (periplasm), encoded by osmF and yehW and yehY and yehX.
- Glycine betaine [periplasm] + H+ [periplasm] -> Glycine betaine [cytosol] + H+ [cytosol]. Glycine betaine transport via proton symport (periplasm), encoded by yeaV.
- ATP [cytosol] + Glycerol 3-phosphate [periplasm] + H2O [cytosol] -> ADP [cytosol] + Glycerol 3-phosphate [cytosol] + H+ [cytosol] + Phosphate [cytosol]. Sn-Glycerol 3-phosphate transport via ABC system (periplasm) (EC 3.6.3.20), encoded by ugpC and ugpA and ugpE and ugpB.
- Glycerol 3-phosphate [periplasm] + Phosphate [cytosol] -> Glycerol 3-phosphate [cytosol] + Phosphate [periplasm]. Glycerol-3-phosphate : phosphate antiporter (periplasm), encoded by glpT.
- (R)-Glycerate [periplasm] + H+ [periplasm] <-> (R)-Glycerate [cytosol] + H+ [cytosol]. D-glycerate transport via proton symport, reversible (periplasm), encoded by gudP or garP.
- Glycolate [periplasm] + H+ [periplasm] <-> Glycolate [cytosol] + H+ [cytosol]. Glycolate transport via proton symport, reversible (periplasm), encoded by glcA or lldP.
- Glycolate [periplasm] + Sodium [periplasm] -> Glycolate [cytosol] + Sodium [cytosol]. Glycolate transport via sodium symport (periplasm), encoded by actP.
- Glycerol [cytosol] <-> Glycerol [periplasm]. Glycerol transport via channel (periplasm), encoded by glpF (can also be spontaneous).
- Guanosine [periplasm] + H+ [periplasm] -> Guanosine [cytosol] + H+ [cytosol]. Guanosine transport in via proton symport (periplasm), encoded by nupG.
- 3-hydroxycinnamic acid [periplasm] + H+ [periplasm] <-> 3-hydroxycinnamic acid [cytosol] + H+ [cytosol]. 3-hydroxycinnamic acid transport via proton symport, reversible (periplasm), encoded by mhpT.
- Guanine [periplasm] + H+ [periplasm] -> Guanine [cytosol] + H+ [cytosol]. Guanine transport in via proton symport (periplasm), encoded by xanP.
- Guanine [periplasm] <-> Guanine [cytosol]. Guanine transport via diffusion (periplasm), no gene assigned.
- H2O [periplasm] <-> H2O [cytosol]. H2O transport via diffusion (periplasm), encoded by aqpZ (can also be spontaneous).
- Hydrogen sulfide [cytosol] -> Hydrogen sulfide [periplasm]. H2s transport (periplasm), spontaneous (no gene).
- Hydrogen [periplasm] <-> Hydrogen [cytosol]. Hydrogen transport diffusion (periplasm), spontaneous (no gene).
- H+ [periplasm] + Hexanoate (n-C6:0) [periplasm] <-> H+ [cytosol] + Hexanoate (n-C6:0) [cytosol]. Hexanoate transport via proton symport, reversible (periplasm), encoded by atoE.
- ATP [cytosol] + H2O [cytosol] + L-Histidine [periplasm] -> ADP [cytosol] + H+ [cytosol] + L-Histidine [cytosol] + Phosphate [cytosol]. L-histidine transport via ABC system (periplasm) (EC 3.6.3.21), encoded by hisJ and hisP and hisQ and hisM.